myosin I
KEGG ortholog K10356
Symbol: MYO1

[Pathways]
* Cadherin signaling (map04519)
* Motor proteins (map04814)
* Pathogenic Escherichia coli infection (map05130)

[Diseases]
* Focal segmental glomerulosclerosis (H00626)
* Congenital central hypoventilation syndrome (H00916)
* Congenital diarrhea (H01174)

[Functional classification]
* KEGG Orthology (KO) > Brite Hierarchies > Protein families: metabolism > Protein phosphatases and associated proteins
* KEGG Orthology (KO) > Brite Hierarchies > Protein families: genetic information processing > Membrane trafficking
* KEGG Orthology (KO) > Brite Hierarchies > Protein families: genetic information processing > Chromosome and associated proteins
* KEGG Orthology (KO) > Brite Hierarchies > Protein families: signaling and cellular processes > Cytoskeleton proteins
* KEGG Orthology (KO) > Brite Hierarchies > Protein families: signaling and cellular processes > Exosome
* Protein phosphatases and associated proteins > Protein serine/threonine phosphatases > Phosphoprotein phosphatases (PPPs) > Protein phosphatase-1 > PP1-interacting proteins (PIPs)
* Membrane trafficking > Endocytosis > Phagocytosis > Others
* Membrane trafficking > Others > Actin-binding proteins > Myosins
* Chromosome and associated proteins > Eukaryotic type > Chromatin remodeling factors > B-WICH complex
* Cytoskeleton proteins > Eukaryotic cytoskeleton proteins > Actin filaments / Microfilaments > Actin-binding proteins > Myosins
* Exosome > Exosomal proteins > Proteins found in most exosomes

[Genes in model organisms]
* Homo sapiens (human): MYO1H, MYO1B, MYO1F, MYO1A, MYO1C, MYO1D, MYO1E, MYO1G
* Mus musculus (house mouse): Myo1b, Myo1c, Myo1f, Myo1h, Myo1g, Myo1d, Myo1a, Myo1e
* Drosophila melanogaster (fruit fly): Myo95E, Myo31DF, Myo61F
* Caenorhabditis elegans (nematode): hum-1, hum-5
* Saccharomyces cerevisiae (budding yeast): MYO3, MYO5
* Rattus norvegicus (rat): Myo1b, Myo1e, Myo1d, Myo1g, Myo1a, Myo1f, Myo1c, Myo1h
* Danio rerio (zebrafish): myo1eb, myo1b, myo1ea, myo1ha, myo1d, myo1f, myo1cb, myo1ca, myo1g, myo1hb
* Schizosaccharomyces pombe (fission yeast): myo1

[References]
* Bose A et al. Glucose transporter recycling in response to insulin is facilitated by myosin Myo1c. Nature 420:821-4 (2002) doi:10.1038/nature01246
* Goodson HV et al. Synthetic lethality screen identifies a novel yeast myosin I gene (MYO5): myosin I proteins are required for polarization of the actin cytoskeleton. J Cell Biol 133:1277-91 (1996) PMID:8682864
